Organism: Pseudomonas aeruginosa PAO1
Location: Cytoplasmic Membrane

Protein: conserved hypothetical protein (PA0454); also called yccS